Olfr776 (MGI:MGI:3030610)
Organism: Mus musculus
Type: Gene Ontology causal activity model

Annotated activities:
- Or6c206 acts causally upstream of or within G protein-coupled receptor signaling pathway [sequence alignment: PMID 14611657]
- Or6c206 acts causally upstream of or within sensory perception of smell [sequence alignment: PMID 14611657]
- Or6c206 has olfactory receptor activity [sequence alignment: PMID 14611657]
Other statements:
- Or6c206 (located in membrane) [sequence alignment: PMID 14611657]